Pathway figure: Intervention of combined drugs on the TME
Paper: Underlying mechanisms and drug intervention strategies for the tumour microenvironment. Haoze Li, et al. J Exp Clin Cancer Res. 2021;40:97. PMC7962349, F7
Candidate Homo sapiens genes, from OCR of the figure and alias matching: VEGFD, VEGFB, PGF, VEGFA, VEGFC, MTOR

Caption: Intervention of combined drugs on the TME. Rapamycin (RapA) is a mTOR inhibitor that inhibits tumour proliferation through anti-angiogenesis and can be enhanced in combination with cisplatin. Cisplatin combined with paclitaxel inhibits tumour invasion. The combination of everolimus and sunitinib can affect stromal cells and cancer cells in the TME. Antiangiogenic drugs (AADs) combined with carnitine palmitoyltransferase 1A (CPT1) inhibitors significantly inhibited fatty acid oxidation (FAO) -induced cell proliferation and angiogenesis. Ginsenoside Rg3 combined with cisplatin can inhibit epithelial-mesenchymal transition (EMT) of tumour cells. Hedgehog (HH) signalling pathway inhibitors combined with bufalin can inhibit tumour proliferation. Tranilast can dow-regulate CAF activity, promote vascular normalization, and help docetaxel micelles (DTX-ms) reach tumour tissue through veins and kill tumour cells. Sorafenib combined with bufalin affects the tumour vascular microenvironment through targeting the mTOR/VEGF signalling pathway
